Pathway figure: Schematic depicting the plausible mechanism of CDH11 in regulation of Wnt pathway
Paper: Cadherin‐11 increases tumor cell proliferation and metastatic potential via Wnt pathway activation. Yayu Liu, et al. Mol Oncol. 2023 Oct;17(10):e0117097. PMC10552893, F8
Possible Homo sapiens genes, matched automatically to the figure's text: CTF1, CTNND1, IGSF1, NOP2, RASA1, TRPA1, BRD8, NSUN5, HNF4A, NFIA, NFIB, NFIC, NFIX, ESCO1, WNT1, WNT2, WNT2B, WNT3, WNT3A, WNT4, WNT6, WNT7A, WNT7B, WNT8A, WNT8B, WNT9A, WNT9B, WNT10A, WNT10B, WNT11, WNT16, WNT5A, WNT5B

Caption: Schematic depicting the plausible mechanism of CDH11 in regulation of Wnt pathway. The intracellular domain of CDH11 or CDH11‐CTFs binds to β‐catenin, translocates to the nucleus and activates the Wnt signaling pathway, promoting proliferation, migration and invasiveness of breast cancer cells.
